DPYD (dihydropyrimidine dehydrogenase)
Signalling relations curated in SPIKE. Organism: Homo sapiens.

Upstream: SP1 activates (+) DPYD by transcription regulation [Zhang 2006, PMID 16806531]